enabled by SDH5 Scer
Organism: Saccharomyces cerevisiae S288C
Type: Gene Ontology causal activity model

Activities:
1. activity of SDH5 [no data found: GO_REF:0000015]
   occurs in: mitochondrial matrix [PMID 19628817]
   part of: protein flavinylation (input SDH1) [PMID 19628817]

Gene products: SDH1, SDH5